Caption: Ceramide generating pathways. Three major pathways for ceramide generation are shown here. Ceramide is synthesized via “de novo synthesis pathway” in endoplasmic reticulum (ER), which involves several enzymes including serine palmitoyltransferase (SPT, the initial sphingolipid synthesizing enzyme) and ceramide synthase (CerS). Ceramide can be generated by activation of neutral (n) or acid (a) SMases (“SMase pathway”), often found in the plasma membrane. In the “salvage pathway”, ceramide is synthesized by CerS from sphingosine released from the lysosome. Although not shown here, ceramide generation may also occur in the mitochondria, where ceramide generating enzymes, such as CerS, have been found. These pathways are activated by a variety of apoptotic inducers in various cell types including neurons as described in the text. (CDase, ceramidase; SphK, sphingosine kinase; SPPase, S1P phosphatase; GCS, glucosylceramide synthase; SMS, sphingomyelin synthase; GlcCer, glucosylceramide.)
Paper: Involvement of Sphingolipids in Ethanol Neurotoxicity in the Developing Brain. Mariko Saito, et al. Brain Sci. 2013 Jun;3(2):670-703. PMC4061845, Figure 1
Pathway figure: Ceramide generating pathways
